Pathway figure: Metabolic Alterations in WD positive newborns
Paper: Discovery of newborn Wilson disease biomarkers via integrated next-generation sequencing and untargeted metabolomics. Xianwei Guan, et al. Orphanet J Rare Dis. 2026;21(NA). PMC12853665, F3

Caption: Pathway Analysis of Metabolic Alterations in WD positive newborns. (A) Node plot showing matched pathways according to significance (P-value) as determined by pathway enrichment analysis (y-axis), and pathways impact as determined by topology analysis (x-axis). Nodes in red indicate significance (P < 0.05), and the size of the nodes indicate impact. (B) Tyrosine metabolism pathway and main altered metabolites in this pathway. MAA, maleylacetoacetate; FAA, fumarylacetoacetate; SAA, succinylacetoacetate; SA, succinylacetone
